# aldehyde:oxygen oxidoreductase
KEGG reaction R08408

## Equation
1-Methylnicotinamide + Oxygen + H2O <=> N1-Methyl-2-pyridone-5-carboxamide + Hydrogen peroxide + H+

## Compounds
* H2O (C00001, H2O)
* Oxygen (C00007, O2)
* Hydrogen peroxide (C00027, H2O2)
* H+ (C00080, H)
* 1-Methylnicotinamide (C02918, C7H9N2O)
* N1-Methyl-2-pyridone-5-carboxamide (C05842, C7H8N2O2)

## Substrate-product pairs
* 1-Methylnicotinamide / N1-Methyl-2-pyridone-5-carboxamide (RC01073)
* Oxygen / Hydrogen peroxide (RC02755)

## Pathways
* Nicotinate and nicotinamide metabolism (map00760)
* Metabolic pathways (map01100)

## Enzymes
* aldehyde oxidase (EC 1.2.3.1)

## Orthologs
* aldehyde oxidase (AOX, K00157): human AOX1
